Pathway figure: Schematic view of the flavonoid biosynthesis pathway
Paper: Transcriptomic and Metabolic Profiles of Apple Peels of Different Colors. Pingxing Ao, et al. Plants (Basel). 2025 Nov;14(21). PMC12610381, F6

Caption: A schematic view of the flavonoid biosynthesis pathway. The flavonoid biosynthesis pathway was revised from the flavonoid biosynthesis pathway of KEGG. Rectangles represent metabolites. Yellow and red rectangles represent metabolites that are more abundant in Ype and Rpe, respectively. Ovals represent enzymes (genes) in the biosynthesis pathway. The expression levels of the genes and the abundances of metabolites in Ype, Mpe, and Rpe were shown beside them. The source data are available in Table S40
